MNXR184948: reaction in the MetaNetX namespace

Reaction: caffeoyl-4'-hydroxyphenyllactate + Reduced flavin + O2 = Flavin + (R)-rosmarinate + H2O
Not balanced or not checked.
Compounds:
- caffeoyl-4'-hydroxyphenyllactate (MNXM10863; metacycM:CPD-6979), C18H15O7, charge -1, SMILES O=C(/C=C/C1=CC(O)=C(O)C=C1)O[C@H](CC1=CC=C(O)C=C1)C(=O)[O-]
- Reduced flavin (MNXM728242; seedM:cpd21035), C12H11N4O2*, charge 0, SMILES [*]N1C2=CC(C)=C(C)C=C2NC2C(=O)NC(=O)N=C21
- O2 (MNXM735438; chebi:15379), O2, charge 0, SMILES O=O
- Flavin (MNXM729101; seedM:cpd11630), C12H9N4O2*, charge 0, SMILES [*]N1C2=CC(C)=C(C)C=C2N=C2C(=O)NC(=O)N=C21
- (R)-rosmarinate (MNXM731509; chebi:71493), C18H15O8, charge -1, SMILES O=C(/C=C/C1=CC=C(O)C(O)=C1)O[C@H](CC1=CC(O)=C(O)C=C1)C(=O)[O-]
- H2O (WATER; mnx:WATER), H2O, charge 0, SMILES [H]O[H]

The same reaction in each source database:
- ModelSEED rxn43075: O2 + Reduced flavin + caffeoyl-4'-hydroxyphenyllactate = H2O + H+ + Rosmarinate + Flavin
